Reaction: 3-oxoauricoloyl-CoA (MNXM147798) + H(+) (MNXM1) + NADPH (MNXM738702) = (3R)-hydroxy-auricoloyl-CoA (MNXM147804) + NADP(+) (MNXM5)
Mass and charge balanced.

The same reaction in each source database:
- MetaCyc: (3R)-hydroxy-auricoloyl-CoA + NADP+ <= 3-oxoauricoloyl-CoA + NADPH + H+
- ModelSEED: NADP + (3R)-hydroxy-(11Z,17Z)-14R-hydroxy-icosa-11,17-dienoyl-CoA = NADPH + H+ + 3-oxo-(11Z,17Z)-14R-hydroxy-icosa-11,17-dienoyl-CoA

Names: very-long-chain 3-oxoacyl-CoA reductase
EC numbers: 1.1.1.330 (very-long-chain 3-oxoacyl-CoA reductase)
Source identifiers: MetaCyc RXN-16154, ModelSEED rxn41626
MetaNetX MNXR119896
